Complex: Gm130-Grasp65 complex
Species: Rattus norvegicus
Database: CORUM
Description: Tne essential function of the interaction between GRASP65 and GM130 is in the correct targeting of the two proteins to the Golgi apparatus.
Synonyms: Golga2-Gorasp1 complex
Functions: Golgi reassembly; synaptic vesicle docking; Golgi membrane
Cell line: liver Golgi membranes
Purification: far western blotting; molecular sieving
Reference: PMID 9628863

Subunits (2):
- Gorasp1 (golgi reassembly stacking protein 1): Golgi reassembly-stacking protein 1
- Golga2 (golgin A2): Golgin subfamily A member 2
